A KEGG ortholog group

Functional classification
- KEGG Orthology (KO) > Brite Hierarchies > Protein families: signaling and cellular processes > Bacterial motility proteins
- Bacterial motility proteins > Pilus system > Fimbrial proteins

The ortholog described above: fimbrial chaperone protein
KEGG ortholog K07353
Symbol: sfmC

Genes in model organisms
- Escherichia coli K-12 MG1655: sfmC

Cross-references
- COG: COG3121

References
- Korea CG et al. Escherichia coli K-12 possesses multiple cryptic but functional chaperone-usher fimbriae with distinct surface specificities. Environ Microbiol 12:1957-77 (2010) PMID:20345943
